MAPK7: innate immunity interactions
Curated in InnateDB. Organism: Homo sapiens.

- APP interacts with MAPK7 (physical association). protein array, PMID 21832049